A biochemical reaction

Equation
6-Hydroxypseudooxynicotine + Acceptor + H2O <=> 2,6-Dihydroxypseudooxynicotine + Reduced acceptor

Compounds
H2O (C00001, H2O)
Acceptor (C00028)
Reduced acceptor (C00030)
6-Hydroxypseudooxynicotine (C01297, C10H14N2O2)
2,6-Dihydroxypseudooxynicotine (C15986, C10H14N2O3)

Substrate-product pairs
6-Hydroxypseudooxynicotine / 2,6-Dihydroxypseudooxynicotine (RC01860)

Pathways
Nicotinate and nicotinamide metabolism (map00760)
Metabolic pathways (map01100)
Microbial metabolism in diverse environments (map01120)

Modules
Nicotine degradation, pyridine pathway, nicotine => 2,6-dihydroxypyridine/succinate semialdehyde (M00810)

This reaction is 6-hydroxypseudooxynicotinemonooxygenase.
KEGG reaction R07514

Enzymes
6-hydroxypseudooxynicotine dehydrogenase (EC 1.5.99.14)

Orthologs
6-hydroxypseudooxynicotine dehydrogenase subunit alpha (kdhA, K19185)
6-hydroxypseudooxynicotine dehydrogenase subunit beta (kdhB, K19186)
6-hydroxypseudooxynicotine dehydrogenase subunit gamma (kdhL, K19187)

Cross-references
RHEA: 34226
